A KEGG ortholog group

Functional classification:
  KEGG Orthology (KO) > Brite Hierarchies > Protein families: signaling and cellular processes > Transporters
  Transporters > Other transporters > Others

The ortholog described above: transmembrane protein 41
KEGG ortholog K27310
Symbol: TMEM41

Genes in model organisms:
  Homo sapiens (human): TMEM41B, TMEM41A
  Mus musculus (house mouse): Tmem41b, Tmem41a
  Drosophila melanogaster (fruit fly): stas
  Caenorhabditis elegans (nematode): egli-1, bus-19
  Rattus norvegicus (rat): Tmem41b, Tmem41a
  Danio rerio (zebrafish): tmem41ab, tmem41aa, tmem41b

Cross-references:
  GO: 0017128
  TC: 9.B.27.1.7 9.B.27.1.8 9.B.27.1.9 9.B.27.1.10

References:
  Li YE et al. TMEM41B and VMP1 are scramblases and regulate the distribution of cholesterol and phosphatidylserine. J Cell Biol 220:212020 (2021) PMID:33929485
  Watanabe T et al. Oxalate efflux transporter from the brown rot fungus Fomitopsis palustris. Appl Environ Microbiol 76:7683-90 (2010) PMID:20889782
  Lin B et al. Expression of transmembrane protein 41A is associated with metastasis via the modulation of E-cadherin in radically resected gastric cancer. Mol Med Rep 18:2963-2972 (2018) PMID:30015937
